# Protein Synthesis: Tyrosine (SMP0119304, PW120527)

Organism: Homo sapiens
Category: Protein Pathway

## Description
Protein synthesis is an essential life process that builds the important large amino acid macromolecules that function as enzymes, antibodies, and cellular structural components. Although synthesis begins with the transcription of DNA into RNA, this pathway depicts the reactions that occur during translation. Transcribed messenger RNA (mRNA), which contains the genetic code to direct protein synthesis, is transported out of the nucleus and becomes bound to ribosomes in the cytoplasm or endoplasmic reticulum. The amino acids required to assemble polypeptide chains are delivered to the ribosomes using transfer RNA (tRNA). Each tRNA molecule has both a binding site for a specific amino acid and a three-nucleotide sequence called the anticodon that forms three complementary base pairs with an mRNA codon. Charging or loading the appropriate amino acid onto its tRNA is carried out by an aminoacyl-tRNA synthetase (aaRS or ARS), also called tRNA-ligase. This enzyme catalyzes the esterification of an amino acid to one of all its compatible tRNAs to form an aminoacyl-tRNA. Each of the twenty amino acids has a corresponding aa-tRNA made by a specific aminoacyl-tRNA synthetase. Ribosomes match the anticodons of the charged tRNA molecules with successive codons of the mRNA. After a match is found, the ribosome transfers the amino acid from the matching tRNA onto the growing peptide chain via a reaction termed peptide condensation, and the tRNAs, no longer carrying amino acids, are released.

## Steps
1. Adenosine triphosphate + tRNA(Tyr) + L-Tyrosine => Adenosine monophosphate + L-Tyrosyl-tRNA(Tyr) + Pyrophosphate; catalysed by Tyrosine--tRNA ligase, cytoplasmic (YARS1); EC 6.1.1.1; in Cytoplasm
2. Large 60S Ribosomal Subunit (Homo sapiens)_Small 40S Ribosomal Subunit (Homo sapiens)_mRNA (RPL28, RPL23, RPL37A, RPL10, RPLP2, RPL27, RPL30, RPL13, RPL36A, RPL17, RPLP0, RPL11, RPL29, RPL6, RPL23A, RPL12, RPL4, RPL41, RPL8, RPL19, RPL14, RPL35A, RPL10A, RPL13A, RPL38, RPL5, RPL7, RPL15, RPL3, RPLP1, RPL31, RPL34, RPL26, RPL18, RPL37, RPL9, RPL18A, RPL22, RPL36, RPL24, UBA52, RPL35, RPL32, RPL21, RPL7A, RPL27A, RPL39, RACK1, RPS6, RPS8, RPS20, RPS27, FAU, RPS11, RPS23, RPS29, RPS15A, RPS17, RPS26, RPS3, RPS14, RPS12, RPS19, RPSA, RPS24, RPS4X, RPS7, RPS16, RPS28, RPS15, RPS9, RPS10, RPS21, RPS13, RPS3A, RPS18, RPS5, RPS2, RPS25) + L-Tyrosyl-tRNA(Tyr) => L-Tyrosyl-tRNA(Tyr)_Large 60S Ribosomal Subunit (Homo sapiens)_Small 40S Ribosomal Subunit (Homo sapiens)_mRNA (RPL28, RPL23, RPL37A, RPL10, RPLP2, RPL27, RPL30, RPL13, RPL36A, RPL17, RPLP0, RPL11, RPL29, RPL6, RPL23A, RPL12, RPL4, RPL41, RPL8, RPL19, RPL14, RPL35A, RPL10A, RPL13A, RPL38, RPL5, RPL7, RPL15, RPL3, RPLP1, RPL31, RPL34, RPL26, RPL18, RPL37, RPL9, RPL18A, RPL22, RPL36, RPL24, UBA52, RPL35, RPL32, RPL21, RPL7A, RPL27A, RPL39, RACK1, RPS6, RPS8, RPS20, RPS27, FAU, RPS11, RPS23, RPS29, RPS15A, RPS17, RPS26, RPS3, RPS14, RPS12, RPS19, RPSA, RPS24, RPS4X, RPS7, RPS16, RPS28, RPS15, RPS9, RPS10, RPS21, RPS13, RPS3A, RPS18, RPS5, RPS2, RPS25); in Cytoplasm

## Linked pathways
Tyrosine Metabolism (SMP0000006) via L-Tyrosine

## Proteins
60S ribosomal protein L10 (RPL10, P27635); 60S ribosomal protein L10a (RPL10A, P62906); 60S ribosomal protein L11 (RPL11, P62913); 60S ribosomal protein L12 (RPL12, P30050); 60S ribosomal protein L13 (RPL13, P26373); 60S ribosomal protein L13a (RPL13A, P40429); 60S ribosomal protein L14 (RPL14, P50914); 60S ribosomal protein L15 (RPL15, P61313); 60S ribosomal protein L17 (RPL17, P18621); 60S ribosomal protein L18 (RPL18, Q07020); 60S ribosomal protein L18a (RPL18A, Q02543); 60S ribosomal protein L19 (RPL19, P84098); 60S ribosomal protein L21 (RPL21, P46778); 60S ribosomal protein L23 (RPL23, P62829); 60S ribosomal protein L23a (RPL23A, P62750); 60S ribosomal protein L24 (RPL24, P83731); 60S ribosomal protein L26 (RPL26, P61254); 60S ribosomal protein L27 (RPL27, P61353); 60S ribosomal protein L27a (RPL27A, P46776); 60S ribosomal protein L28 (RPL28, P46779); 60S ribosomal protein L3 (RPL3, P39023); 60S ribosomal protein L30 (RPL30, P62888); 60S ribosomal protein L31 (RPL31, P62899); 60S ribosomal protein L32 (RPL32, P62910); 60S ribosomal protein L34 (RPL34, P49207); 60S ribosomal protein L35 (RPL35, P42766); 60S ribosomal protein L41 (RPL41, P62945); 60S ribosomal protein L5 (RPL5, P46777); 60S ribosomal protein L6 (RPL6, Q02878); 60S ribosomal protein L35a (RPL35A, P18077); 60S ribosomal protein L36 (RPL36, Q9Y3U8); 60S ribosomal protein L36a (RPL36A, P83881); 60S ribosomal protein L37 (RPL37, P61927); 60S ribosomal protein L37a (RPL37A, P61513); 60S ribosomal protein L38 (RPL38, P63173); 60S ribosomal protein L39 (RPL39, P62891); 60S ribosomal protein L4 (RPL4, P36578); Ubiquitin-60S ribosomal protein L40 (UBA52, P62987); 60S ribosomal protein L7 (RPL7, P18124); 60S ribosomal protein L7a (RPL7A, P62424); 60S ribosomal protein L8 (RPL8, P62917); 60S ribosomal protein L9 (RPL9, P32969); 60S acidic ribosomal protein P0 (RPLP0, P05388); 60S acidic ribosomal protein P1 (RPLP1, P05386); 60S acidic ribosomal protein P2 (RPLP2, P05387); Tyrosine--tRNA ligase, cytoplasmic (YARS1, P54577); 40S ribosomal protein S13 (RPS13, P62277); 40S ribosomal protein S12 (RPS12, P25398); 40S ribosomal protein S11 (RPS11, P62280); 40S ribosomal protein S10 (RPS10, P46783); 40S ribosomal protein S30 (FAU, P62861); 40S ribosomal protein S16 (RPS16, P62249); 40S ribosomal protein S15a (RPS15A, P62244); 40S ribosomal protein S15 (RPS15, P62841); 40S ribosomal protein S14 (RPS14, P62263); 40S ribosomal protein S23 (RPS23, P62266); 40S ribosomal protein S27 (RPS27, P42677); 40S ribosomal protein S21 (RPS21, P63220); 40S ribosomal protein S20 (RPS20, P60866); 40S ribosomal protein S2 (RPS2, P15880); 40S ribosomal protein S19 (RPS19, P39019); 40S ribosomal protein S18 (RPS18, P62269); 40S ribosomal protein S17 (RPS17, P08708); 40S ribosomal protein S26 (RPS26, P62854); 40S ribosomal protein S25 (RPS25, P62851); 40S ribosomal protein S24 (RPS24, P62847); 40S ribosomal protein S6 (RPS6, P62753); 40S ribosomal protein S5 (RPS5, P46782); Receptor of activated protein C kinase 1 (RACK1, P63244); 40S ribosomal protein S4, X isoform (RPS4X, P62701); 40S ribosomal protein S3a (RPS3A, P61247); 40S ribosomal protein S3 (RPS3, P23396); 40S ribosomal protein S29 (RPS29, P62273); 40S ribosomal protein S28 (RPS28, P62857); 60S ribosomal protein L29 (RPL29, P47914); 60S ribosomal protein L22 (RPL22, P35268); 40S ribosomal protein S8 (RPS8, P62241); 40S ribosomal protein S7 (RPS7, P62081); 40S ribosomal protein SA (RPSA, P08865); 40S ribosomal protein S9 (RPS9, P46781)

## Metabolites
Adenosine monophosphate; Adenosine triphosphate; L-Tyrosine; Pyrophosphate

## References
PMID 12962325, PMID 8706699, PMID 8552597, PMID 9162081, PMID 14702039, PMID 15461802, PMID 10591208, PMID 8268230, PMID 11875025, PMID 7772601